# KCTD6
Organism: Homo sapiens
Identifier: Q8NC69
Protein name: BTB/POZ domain-containing protein KCTD6

Regulation collected from pathway and interaction resources:
Binding partners, no direction known: CDC23 [HuRI, IntAct; PMID 25416956, 32296183]; CUL3 [HINT, HuRI, IntAct; PMID 25974686, 26334369, 27152988, 33961781, 25416956, 32296183]; EHHADH [HINT, IntAct; PMID 33961781, 25416956, 31515488]; GSDMD [HuRI, IntAct; PMID 25416956, 31515488, 32296183]; KCTD6 [HINT, HuRI, IntAct; PMID 21472142, 27152988, 25416956, 32296183]; PRPF31 [HINT, HuRI, IntAct; PMID 25910212, 25416956, 31515488, 32296183]; SDCBP [HuRI, IntAct; PMID 25416956, 32296183]

Intercellular roles and location: intracellular